1 reaction in ModelSEED biochemistry, ordered through shared intermediates.

1. L-Proline + NAD-P-OR-NOP <=> 2 H+ + 1-Pyrroline-2-carboxylate + NADH-P-OR-NOP
  pyrroline-2-carboxylate reductase, rxn20646; EC 1.5.1.1, 1.5.1.49

These steps belong to the MetaCyc pathway trans-3-hydroxy-L-proline degradation.
Classes: hydroxy-L-proline Degradation; L-proline Biosynthesis; Other Amino Acid Degradation; Proteinogenic Amino Acid Biosynthesis; Amino Acid Biosynthesis; Amino Acid Degradation; Degradation/Utilization/Assimilation
Contained in: L-proline biosynthesis IV